Directing the oxidative folding of disulfide-rich peptides for enhanced engineering and applications
Directing the oxidative folding of disulfide-rich peptides for enhanced engineering and applications. Xueting Cheng, et al. Chem Sci. 2025 Sep 30;16(41). PMC12509089, F1

(a) Representative peptide structures (PDB IDs: 1AXH, 9J5H, 7W8K, respectively, from left to right; disulfide bonds are shown in yellow) stabilized by multiple disulfide bonds. (b) Simplified pathways of oxidative folding for DRPs. The oxidative folding of peptides and proteins in vitro is often performed in redox buffers containing oxidized glutathione (GSSG). Ox: oxidation; Ex: exchange. (c) Two extreme models of folding pathway for proteins with three disulfide bonds. R: reducing polypeptides; Native: native intermediates or final products; Possible: possible intermediates; S–S: disulfide bonds
